A microbial biotransformation rule
2-Hydroxy-5-nitrobenzoate derivative -> 4-Nitro-6-oxohepta-2,4-dienedioate derivative
Hydroxy-2-naphthoate -> 6-Carboxy-2,4-dien-2-oxoproponate benzyl derivative
Aerobic Likelihood: Likely
EAWAG-BBD Reaction(s):
- 5-Aminosalicylate (Nc1ccc(O)c(c1)C([O-])=O) + O2 => cis-4-Amino-6-carboxy-2-oxo-hexa-3,5-dienoate (N\C(\C=C/C([O-])=O)=C\C(=O)C([O-])=O); catalysed by 5-aminosalicylate dioxygenase (EC 1.13.11.-); reference: Stolz A, Knackmuss HJ. J Gen Microbiol (1993) 139 ( Pt 5): 1019-25.
- 1-Hydroxy-2-naphthoate (Oc1c(ccc2ccccc12)C([O-])=O) + O2 => trans-2'-Carboxybenzalpyruvate ([O-]C(=O)C(=O)\C=C\c1ccccc1C([O-])=O) + H+; catalysed by 1-hydroxy-2-naphthoate dioxygenase (EC 1.13.11.38); reference: Adachi K, Iwabuchi T, Sano H, Harayama S. J Bacteriol (1999) 181(3): 757-63.
- 5-Nitrosalicylate (Oc1ccc(cc1C([O-])=O)[N+]([O-])=O) + O2 => 4-Nitro-6-oxohepta-2,4-dienedioate ([O-]C(=O)\C=C/C(=C\C(=O)C([O-])=O)/[N+]([O-])=O); catalysed by 5-nitrosalicylate 1,2-dioxygenase (EC 1.13.11.64); reference: Qu Y, Spain JC. Appl Environ Microbiol (2010) 76(5): 1417-22.
Enzymes whose known reactions match this rule in silico (enviLink): 5-aminosalicylate dioxygenase (EC 1.13.11.-); 1-hydroxy-2-naphthoate dioxygenase (EC 1.13.11.38); 5-nitrosalicylate dioxygenase (EC 1.13.11.64); 5-aminosalicylate 1,2-dioxygenase (EC 1.13.11.86).

Rule bt0184: 2-Hydroxy-5-aminobenzoate derivate -> 4-Amino-6-oxohepta-2,4-dienedioate derivative.